Organism: Homo sapiens

Regulation collected from pathway and interaction resources:
Binding partners, no direction known: DHDDS [HINT, IntAct; PMID 32817466, 33077723, 33961781, 35584224]

Intercellular roles and location: intracellular, transmembrane

Target: NUS1
Identifier: Q96E22
Protein name: Dehydrodolichyl diphosphate synthase complex subunit NUS1